Glyceraldehyde-3-phosphate dehydrogenase, testis-specific (gene GAPDHS, UniProt Q2KJE5, BMDBP00209)

Organism: Bos taurus
Type: enzyme
EC: 1.2.1.12
General function: Carbohydrate transport and metabolism
Specific function: May play an important role in regulating the switch between different pathways for energy production during spermiogenesis and in the spermatozoon. Required for sperm motility and male fertility (By similarity).

Pathways:
Carbohydrate degradation; Glycolysis (SMP0087222); Pyruvate from D-glyceraldehyde 3-phosphate: step 1/5

Associated metabolites:
NAD; D-Glyceraldehyde 3-phosphate; Glyceric acid 1,3-biphosphate; Phosphate; NADH